pat1
Schizosaccharomyces pombe, Gene Ontology annotations (PomBase)

Regulator gene: SPBC19C2.05, serine/threonine protein kinase Ran1/Pat1

Targets (4):
- pat1 (SPBC19C2.05), serine/threonine protein kinase Ran1/Pat1: target of protein kinase activity, direct assay, PMID 3357510; target of protein kinase activity, direct assay, PMID 8945514
- ste11 (SPBC32C12.02), DNA-binding transcription factor Ste11: target of protein serine/threonine kinase activity, direct assay, PMID 10805744; target of protein serine/threonine kinase activity, direct assay, during or as part of negative regulation of conjugation with cellular fusion, PMID 8945514
- mei2 (SPAC27D7.03c), RNA-binding protein Mei2: target of protein serine/threonine kinase activity, direct assay, during or as part of negative regulation of cell cycle switching, mitotic to meiotic cell cycle, PMID 9062192
- puc1 (SPBC19F5.01c), G1 cyclin Puc1: target of protein serine/threonine kinase activity, experiment, during or as part of positive regulation of G1/S transition of mitotic cell cycle, PMID 9201720
